Text mining of the figure suggests these Homo sapiens genes: PLN, RYR2, CA1

Caption: Schematic representation of β3AR signaling activation in cardiomyocytes. β3ARs are coupled to both stimulatory G proteins (Gs) and inhibitory G proteins (Gi). Although the Gs pathway induces the generation of cAMP and cGMP which, in turn, activates the PKA and PKG, respectively, the activation of Gi signaling pathway is able to stimulate only the generation of cGMP and the activation of PKG. PKA has multiple roles in cardiomyocytes and is able to induce the phosphorylation of several key factors involved in the regulation of contractility, such as cardiac troponin I (cTnI) and phospholamban (PLN). The latter affects Ca2+ cycling to the contractile proteins. Furthermore, PKA can phosphorylate the L-type Ca2+ channel (LTCC) increasing the influx of extracellular Ca2+. Importantly, PKA can also activate protein kinase B (Akt) with the subsequent activation of the endothelial NO synthase (eNOS). Of note, eNOS activation increases the generation of NO which, in turn, activates the soluble guanylate cyclase to produce cGMP and PKG activation. Similar to PKA, PKG is able to phosphorylate PLN and cTnI. However, PKG can induce the inactivation of LTCC, thus reducing the extracellular Ca2+ influx. Moreover, cGMP can stimulate phosphodiesterase 2 (PDE2), reducing the cAMP levels and the activation of PKA. Of note, after the Gi signaling pathway activation, the β3AR is able to give rise to NO through both eNOS and neuronal NOS (nNOS) located on the sarcoplasmic reticulum (SR).
Paper: Targeting β3-Adrenergic Receptors in the Heart: Selective Agonism and β-Blockade. Alessandro Cannavo, et al. J Cardiovasc Pharmacol. 2017 Feb;69(2):71-78. PMC5295490, F4
Pathway figure: B3AR signaling activation in cardiomyocytes
